Organism: Salmonella paratyphi A (strain AKU_12601)

Member: Galactokinase, gene galK (SSPA1845), UniProt B5BC50, EC 2.7.1.6
  alpha-D-galactose + ATP = alpha-D-galactose 1-phosphate + ADP + H(+) [RHEA:13553]
  Location: Cytoplasm
  Evidence for the pathway: by sequence model

Pathway: galactose metabolism (carbohydrate metabolism) in Salmonella paratyphi A (strain AKU_12601).
